Regulon: LiuR regulon
Organism: Shewanella sp W3-18-1
Source: RegPrecise 3
Regulator type: Transcription factor
Regulation mode: repressor
Size: 29 genes in 9 operons
Method: comparative genomics reconstruction; positions are relative to the first gene's start codon
Biological process: Branched-chain amino acid degradation
Regulator family: MerR
Regulator locus tag: Sputw3181_2305
Regulog: LiuR - Shewanellaceae

Regulated operons:
Operon gltB-gltD
  Site: GTTGACGTTAACGTAATG at -187 (score 5.9)
  gltB (Sputw3181_3028): glutamate synthase, large subunit
  gltD (Sputw3181_3029): glutamate synthase, small subunit
Operon ldh
  Site: GCTTACGTTTACGTAAAG at -172 (score 6)
  ldh (Sputw3181_1771): leucine dehydrogenase
Operon aceB-Sputw3181_2865
  Site: GTTTACGTAAACGTAAAA at -455 (score 6)
  aceB (Sputw3181_2866): malate synthase A
  Sputw3181_2865: isocitrate lyase
Operon thrA-thrB-thrC
  Site: CGTTACGTTAACGTCAAC at -373 (score 5.8)
  thrA (Sputw3181_1277): aspartate kinase
  thrB (Sputw3181_1278): homoserine kinase
  thrC (Sputw3181_1279): threonine synthase
Operon liuR-liuA-liuB-liuC-liuD-liuE-liuF-liuG
  Site: CTTTACCTTTACGTAAAC at -59 (score 6)
  liuR (Sputw3181_2305): branched chain amino acid metabolism regulator, MerR family
  liuA (Sputw3181_2306): isovaleryl-CoA dehydrogenase
  liuB (Sputw3181_2307): 3-methylcrotonyl CoA carboxylase, beta subunit
  liuC (Sputw3181_2308): methylglutaconyl-CoA hydratase
  liuD (Sputw3181_2309): methylcrotonyl-CoA carboxylase, biotin-containing subunit
  liuE (Sputw3181_2310): hydroxymethylglutaryl-CoA lyase
  liuF (Sputw3181_2311): acetyl-CoA:acetoacetate-CoA transferase, beta subunit
  liuG (Sputw3181_2312): acetyl-CoA:acetoacetate-CoA transferase, alpha subunit
Operon ivdA-ivdB-ivdC-ivdD-ivdE-ivdF-ivdG
  Site: CTTTACGTTCGCGTAAAC at -104 (score 5.9)
  ivdA (Sputw3181_2704): 3-ketoacyl-CoA thiolase
  ivdB (Sputw3181_2703): methylmalonate-semialdehyde dehydrogenase
  ivdC (Sputw3181_2702): branched-chain acyl-CoA dehydrogenase
  ivdD (Sputw3181_2701): enoyl-CoA hydratase
  ivdE (Sputw3181_2700): 3-hydroxyisobutyryl-CoA hydrolase
  ivdF (Sputw3181_2699): 3-hydroxyisobutyrate dehydrogenase
  ivdG (Sputw3181_2698): 3-hydroxyacyl-CoA dehydrogenase
Operon tyrR
  Site: GTTTACGTTTGCGTAAAG at -121 (score 6)
  tyrR (Sputw3181_2713): aromatic amino acid biosynthesis/transport transciptional regulator
Operon etfB-etfA
  Site: ATTGACGTTAACGTTAAC at -98 (score 5.2)
  etfB (Sputw3181_1497): electron transfer flavoprotein, beta subunit
  etfA (Sputw3181_1498): electron transfer flavoprotein, alpha subunit
Operon bkdA1-bkdA2-bkdB
  Site: GTTTACGTTAACGTAATG at -90 (score 6.2)
  bkdA1 (Sputw3181_2123): 3-methyl-2-oxobutanoate dehydrogenase complex, E1 component, alpha subunit
  bkdA2 (Sputw3181_2122): 3-methyl-2-oxobutanoate dehydrogenase complex, E1 component, beta subuni
  bkdB (Sputw3181_2121): 3-methyl-2-oxobutanoate dehydrogenase complex, E2 component
